Category: Sarcoplasmic reticulum membrane
Organism: Homo sapiens
Source: UniProt location, location

Members (31):
ART1, ASPH, ATP2A1, ATP2A2, ATP2A3, CAMK2B, CAMK2D, CAMK2G, CASQ1, DHRS7C, DMPK, FKBP1A, JPH1, JPH2, JSRP1, KLHL41, MRLN, PLN, REEP5, RTN2, RYR1, RYR2, RYR3, SLN, SRI, SRL, STRIT1, SYNE2, TMEM109, TMEM38A, TRDN